MNXR151803: haloacetate dehalogenase

Reaction: glycolate + a halide anion = a 1,2-saturated fatty acid + H2O
Not balanced or not checked.
Compounds:
- glycolate (MNXM222; chebi:29805), C2H3O3, charge -1, SMILES O=C([O-])CO
- a halide anion (MNXM727915; chebi:16042)
- a 1,2-saturated fatty acid (MNXM729300; chebi:83955), C2H2O2*, charge -1, SMILES [*]CC(=O)[O-]
- H2O (WATER; mnx:WATER), H2O, charge 0, SMILES [H]O[H]
EC numbers: 3.8.1.3 (haloacetate dehalogenase)

The same reaction in each source database:
- MetaCyc HALOACETATE-DEHALOGENASE-RXN: H2O + a haloacetate = glycolate + a halide anion + H+
- Rhea 11044: a haloacetate + H2O = a halide anion + glycolate + H(+)
